Data on one enzyme class from the literature (BRENDA)
Reaction: 6-phospho-D-gluconate + NAD(P)+ = D-ribulose 5-phosphate + CO2 + NAD(P)H + H+

Ben-Bassat, A.; Goldberg, I. Purification and properties of glucose-6-phosphate dehydrogenase (NADP+/NAD+) and 6-phosphogluconate dehydrogenase (NADP+/NAD+) from methanol-grown Pseudomonas C (1980), Biochim. Biophys. Acta, 611, 1-10.
Organisms: Pseudomonas sp., Pseudomonas sp. C, Pseudomonas sp. W5
Natural substrates and products: 6-phospho-D-gluconate + NAD+ -> D-ribulose 5-phosphate + CO2 + NADH + H+ [Pseudomonas sp., Pseudomonas sp. C, Pseudomonas sp. W5]; 6-phospho-D-gluconate + NADP+ -> D-ribulose 5-phosphate + CO2 + NADPH + H+ [Pseudomonas sp., Pseudomonas sp. C, Pseudomonas sp. W5]
Cofactors: NAD+ (the enzyme has a dual specificity for both NADP+ or NAD+) [Pseudomonas sp.]; NADP+ (the enzyme has a dual specificity for both NADP+ or NAD+) [Pseudomonas sp.]
Inhibitors (-): ATP (with NAD+ as the coenzyme ATP inhibits 6-phosphogluconate dehydrogeanse activity, while with NADP+ as the coenzyme, activity is less affected) [Pseudomonas sp.]
KM: 0.03 mM for NADP+ (pH and temperature not specified in the publication) [Pseudomonas sp.]; 0.1 mM for 6-phospho-D-gluconate (using NADP+ as cosubstrate, pH and temperature not specified in the publication) [Pseudomonas sp.]; 0.5 mM for NAD+ (pH and temperature not specified in the publication) [Pseudomonas sp.]
Source tissue: culture condition:methanol-grown cell [Pseudomonas sp.]

Wang, Y.; Zhang, Y.H. Overexpression and simple purification of the Thermotoga maritima 6-phosphogluconate dehydrogenase in Escherichia coli and its application for NADPH regeneration (2009), Microb. Cell Fact., 8, 30.
Organisms: Thermotoga maritima
Substrates and products: 6-phospho-D-gluconate + NAD+ -> D-ribulose 5-phosphate + CO2 + NADH + H+; 6-phospho-D-gluconate + NADP+ -> D-ribulose 5-phosphate + CO2 + NADPH + H+
Cofactors: NAD+; NADP+ (this enzyme prefers NADP+ to NAD+ as an electron acceptor)
KM: 0.01 mM for NAD+ (in 50 mM HEPES buffer (pH 7.5), at 80°C); 0.011 mM for 6-phospho-D-gluconate (with NADP+ as cosubstrate, in 50 mM HEPES buffer (pH 7.5), at 80°C); 0.38 mM for NADP+ (in 50 mM HEPES buffer (pH 7.5), at 80°C)
kcat: 325 s-1 for 6-phospho-D-gluconate (with NADP+ as cosubstrate, in 50 mM HEPES buffer (pH 7.5), at 80°C)
Subunits: x * 53000, SDS-PAGE
Molecular weight: 53000 Da (x * 53000, SDS-PAGE)
pH optimum: 7
pH range: 6-9 (about 70% of enzyme activities remain at pH 6.0 and 9.0)
Temperature optimum: 90 °C
Temperature range: 30-60 °C (the enzyme retains about 2 and 20% of its maximum activity at 30 and 60°C, respectively)
Thermal stability: 60-90 °C (the enzyme has half-life times of 48 and 140 h at 90 and 80°C, respectively. The enzyme retains more than 90% activity for 48 h at 60 and 80°C and retains about 50% enzymatic activity after 48 h at 90°C)
Cloning: expressed in Escherichia coli BL21(DE3) cells

Stournaras, C.; Maurer, P.; Kurz, G. 6-Phospho-D-gluconate dehydrogenase from Pseudomonas fluorescens. Properties and subunit structure (1983), Eur. J. Biochem., 130, 391-396.
Organisms: Pseudomonas fluorescens
Substrates and products: 6-phospho-D-gluconate + NAD+ -> D-ribulose 5-phosphate + CO2 + NADH + H+; 6-phospho-D-gluconate + NADP+ -> D-ribulose 5-phosphate + CO2 + NADPH + H+
Cofactors: NAD+ (the enzyme is active with both NAD+ and NADP+); NADP+ (the enzyme is active with both NAD+ and NADP+. The rate of reaction with NADP+ is 20%, of the rate with NAD+)
Specific activity: 0.023 µmol/min/mg (using NAD+ as cosubstrate, in 50 mM Tris/HCl buffer pH 8.2, at 20°C); 0.121 µmol/min/mg (using NADP+ as cosubstrate, in 50 mM Tris/HCl buffer pH 8.2, at 20°C)
Source tissue: culture condition:D-glucose-grown cell
Subunits: homotetramer (4 * 32000, SDS-PAGE); homotetramer (4 * 31000, sedimentation equilibrium analysis)
Molecular weight: 31000 Da (4 * 31000, sedimentation equilibrium analysis); 32000 Da (4 * 32000, SDS-PAGE); 115000 Da (catalytically active form, gel filtration); 126000 Da (native protein, gel filtration)
pH optimum: 8.2
pI: 4.6 (isoelectric focusing)

Kiriuchin, M.; Kletsova, L.; Chistoserdov, A.; Tsygankov, Y. Properties of glucose 6-phosphate and 6-phosphogluconate dehydrogenases of the obligate methylotroph Methylobacillus flagellatum KT (1988), FEMS Microbiol. Lett., 52, 199-204.
Organisms: Methylobacillus flagellatus, Methylobacillus flagellatus KT1
Substrates and products: 6-phospho-D-gluconate + NADP+ -> D-ribulose 5-phosphate + CO2 + NADPH + H+ [Methylobacillus flagellatus, Methylobacillus flagellatus KT1]
Cofactors: NAD+ (the enzyme is specific to both to NAD+ and NADP+) [Methylobacillus flagellatus]; NADP+ (the enzyme is specific to both to NAD+ and NADP+) [Methylobacillus flagellatus]
Inhibitors (-): ATP (70-85% residual activity at 10 mM) [Methylobacillus flagellatus]; D-ribulose 5-phosphate (60% residual activity at 2 mM) [Methylobacillus flagellatus]; NADH (30-40% residual activity at 0.2 mM, the enzyme is inhibited by NADH and NADPH to a similar extend) [Methylobacillus flagellatus]; NADPH (25-35% residual activity at 0.2 mM, the enzyme is inhibited by NADH and NADPH to a similar extend) [Methylobacillus flagellatus]
Specific activity: 0.07 µmol/min/mg (with NADP+ as cosubstrate, at 30°C and pH 8.0) [Methylobacillus flagellatus]; 0.67 µmol/min/mg (with NAD+ as cosubstrate, at 30°C and pH 8.0) [Methylobacillus flagellatus]
pI: 6.5 (isoelectric focusing) [Methylobacillus flagellatus]
Storage: 4°C, 30 days, no loss of activity [Methylobacillus flagellatus]

Enzyme: EC 1.1.1.351: phosphogluconate dehydrogenase [NAD(P)+-dependent, decarboxylating].
Class: Oxidoreductases > Acting on the CH-OH group of donors > With NAD+ or NADP+ as acceptor
Synonyms: 6-phospho-D-gluconate dehydrogenase (decarboxylating), 6-phospho-D-gluconate:NADP+ 2-oxidoreductase, 6-phosphogluconate dehydrogenase, 6-phosphogluconate dehydrogenase (NADP+/NAD+), 6PGDH, gnd
BRENDA pathways: pentose phosphate pathway
KEGG pathways: Biosynthesis of secondary metabolites; Glutathione metabolism; Microbial metabolism in diverse environments; Pentose phosphate pathway
MetaCyc pathways: formaldehyde oxidation I; heterolactic fermentation; pentose phosphate pathway (oxidative branch) I
Ben-Bassat 1980, Names used: 6-phospho-D-gluconate:NADP+ 2-oxidoreductase [Pseudomonas sp.]; 6-phosphogluconate dehydrogenase (NADP+/NAD+) [Pseudomonas sp.]
Wang 2009, Names used: 6-phosphogluconate dehydrogenase; 6PGDH
Stournaras 1983, Names used: 6-phospho-D-gluconate dehydrogenase (decarboxylating)
Kiriuchin 1988, Names used: 6-phosphogluconate dehydrogenase [Methylobacillus flagellatus]; gnd [Methylobacillus flagellatus]